2-(indole-3-yl)-4,5-dihydro-1,3-thiazole-4-carboxylic acid (cpd27286) in ModelSEED biochemistry

formula C12H9N2O2S, charge -1, mass 246.0; SMILES O=C([O-])C1CSC(c2c[nH]c3ccccc23)=N1; InChIKey GTTVJFCVXYCPHB-UHFFFAOYSA-M

Synonyms: (4R)-2-(1H-indol-3-yl)-4,5-dihydrothiazole-4-carboxylate; (R)-dihydrocamalexate; dihydrocamalexate; dihydrocamalexic acid

MetaCyc INDOLE-CARBOXY-HYDRO-THIAZOLE

Formed in:
- NADPH + 2-amino-3-{[cyano(1H-indol-3-yl)methyl]sulfanyl}propanoic acid => NADP + 4 H+ + HCN + 2-(indole-3-yl)-4,5-dihydro-1,3-thiazole-4-carboxylic acid (rxn22036)
- indole carboxyl tetrahydro-thiazole <=> 2 H+ + 2-(indole-3-yl)-4,5-dihydro-1,3-thiazole-4-carboxylic acid (rxn26504)
- O2 + Reduced flavin + 2-amino-3-{[cyano(1H-indol-3-yl)methyl]sulfanyl}propanoic acid <=> 2 H2O + 2 H+ + HCN + Flavin + 2-(indole-3-yl)-4,5-dihydro-1,3-thiazole-4-carboxylic acid (rxn41616)
- Acceptor + indole carboxyl tetrahydro-thiazole <=> Donor-H2 + 2-(indole-3-yl)-4,5-dihydro-1,3-thiazole-4-carboxylic acid (rxn44704, EC 1.5.-.-)
Consumed in:
- 2-(indole-3-yl)-4,5-dihydro-1,3-thiazole-4-carboxylic acid => CO2 + H+ + 3-thiazol-2'-yl-indole (rxn24742)
- NADP + 2-(indole-3-yl)-4,5-dihydro-1,3-thiazole-4-carboxylic acid <=> NADPH + H+ + indole carboxyl thiazole (rxn26508)
- O2 + Reduced flavin + 2-(indole-3-yl)-4,5-dihydro-1,3-thiazole-4-carboxylic acid <=> 2 H2O + CO2 + Flavin + 3-thiazol-2'-yl-indole (rxn46295)